Reaction: (S)-1-hydroxy-cis-N-methylcanadine (MNXM1372181) + a reduced flavin (MNXM728238) + O2 (MNXM735438) = an oxidized flavin (MNXM729100) + (13S,14R)-1,13-Dihydroxy-cis-N-methylcanadine (MNXM746515) + H2O (WATER)
Not balanced or not checked.
Compounds:
- (S)-1-hydroxy-cis-N-methylcanadine (MNXM1372181; chebi:194530), C21H24NO5, charge 1, SMILES COC1=CC=C2C[C@H]3C4=C(O)C5=C(C=C4CC[N@@+]3(C)CC2=C1OC)OCO5
- a reduced flavin (MNXM728238; chebi:62787), C12H11N4O2*, charge 0, SMILES [*]N1C2=CC(C)=C(C)C=C2NC2=C1NC(=O)NC2=O
- O2 (MNXM735438; chebi:15379), O2, charge 0, SMILES O=O
- an oxidized flavin (MNXM729100; chebi:60531), C12H8N4O2*, charge -1, SMILES [*]N1C2=CC(C)=C(C)C=C2N=C2C(=O)[N-]C(=O)N=C21
- (13S,14R)-1,13-Dihydroxy-cis-N-methylcanadine (MNXM746515; keggC:C21587), C21H24NO6, charge 1, SMILES COC1=CC=C2C(=C1OC)C[N@+]1(C)CCC3=C(C(O)=C4OCOC4=C3)[C@@H]1[C@H]2O
- H2O (WATER; mnx:WATER), H2O, charge 0, SMILES [H]O[H]

The same reaction in each source database:
- MetaCyc: (S)-1-hydroxy-cis-N-methylcanadine + dioxygen + a reduced [NADPH-hemoprotein reductase] => (13S,14R)-1,13-dihydroxy-cis-N-methylcanadine + H2O + an oxidized [NADPH-hemoprotein reductase]

Names: (S)-1-hydroxy-N-methylcanadine 13-hydroxylase
EC numbers: 1.14.14.163 ((S)-1-hydroxy-N-methylcanadine 13-hydroxylase)
Source identifiers: MetaCyc RXN-19906
MetaNetX MNXR164495
